Ortholog: phylloquinone omega-hydroxylase / docosahexaenoic acid omega-hydroxylase / leukotriene-B4 20-monooxygenase
KEGG ortholog K17726
Symbol: CYP4F2_3
EC: 1.14.14.78, 1.14.14.79, 1.14.14.94

Reactions catalysed
Leukotriene B4 + [Reduced NADPH---hemoprotein reductase] + Oxygen <=> 20-OH-Leukotriene B4 + [Oxidized NADPH---hemoprotein reductase] + H2O (R03866)
Arachidonate + [Reduced NADPH---hemoprotein reductase] + Oxygen <=> 20-HETE + [Oxidized NADPH---hemoprotein reductase] + H2O (R07041)

Pathways
Arachidonic acid metabolism (map00590)
Metabolic pathways (map01100)

Functional classification
KEGG Orthology (KO) > Brite Hierarchies > Protein families: metabolism > Cytochrome P450
Enzymes > 1. Oxidoreductases > 1.14  Acting on paired donors, with incorporation or reduction of molecular oxygen > 1.14.14  With reduced flavin or flavoprotein as one donor, and incorporation of one atom of oxygen into the other donor > 1.14.14.78  phylloquinone omega-hydroxylase
Enzymes > 1. Oxidoreductases > 1.14  Acting on paired donors, with incorporation or reduction of molecular oxygen > 1.14.14  With reduced flavin or flavoprotein as one donor, and incorporation of one atom of oxygen into the other donor > 1.14.14.79  docosahexaenoic acid omega-hydroxylase
Enzymes > 1. Oxidoreductases > 1.14  Acting on paired donors, with incorporation or reduction of molecular oxygen > 1.14.14  With reduced flavin or flavoprotein as one donor, and incorporation of one atom of oxygen into the other donor > 1.14.14.94  leukotriene-B4 20-monooxygenase
Cytochrome P450 > Cytochrome P450, animal type > CYP4 family

Genes in model organisms
Homo sapiens (human): CYP4F3, CYP4F2

Cross-references
RN: R03866 R07041
GO: 0050051

References
Kikuta Y et al. Cloning and expression of a novel form of leukotriene B4 omega-hydroxylase from human liver. FEBS Lett 348:70-4 (1994) PMID:8026587 [CYP4F2]
Kikuta Y et al. A novel form of cytochrome P-450 family 4 in human polymorphonuclear leukocytes. cDNA cloning and expression of leukotriene B4 omega-hydroxylase. J Biol Chem 268:9376-80 (1993) PMID:8486631 [CYP4F3]
